Target: CRYBA2
Organism: Homo sapiens
Identifier: P53672
Protein name: Beta-crystallin A2

Regulation collected from pathway and interaction resources:
1. Binding partners, no direction known: CALCOCO1 [HPRD, SPIKE; PMID 16189514, 16713569]; CRYBB1 [HPRD, SPIKE; PMID 17662718]; CRYBB2 [HPRD, SPIKE; PMID 17662718]; CRYBB3 [HPRD, SPIKE; PMID 17662718]; TRIP13 [HuRI, IntAct; PMID 19060904, 32296183]

Intercellular roles and location: intracellular